L-quinate(in) = L-quinate(out)
Rhea reaction RHEA:35195

Participants:
- L-quinate [(−)-quinate] (inside): CHEBI:29751; formula C7H11O6, charge -1; SMILES O=C([O-])[C@]1(O)C[C@@H](O)[C@@H](O)[C@H](O)C1
- L-quinate [(−)-quinate] (outside): CHEBI:29751; formula C7H11O6, charge -1; SMILES O=C([O-])[C@]1(O)C[C@@H](O)[C@@H](O)[C@H](O)C1
Reaction SMILES (left to right): O=C([O-])[C@]1(O)C[C@@H](O)[C@@H](O)[C@H](O)C1>>O=C([O-])[C@]1(O)C[C@@H](O)[C@@H](O)[C@H](O)C1
Status: approved, transport across a membrane, chemically balanced.
